TCHH (trichohyalin)
Signalling relations curated in SPIKE. Organism: Homo sapiens.

- Interacts with: EFHD1 (IP) [PMID 17353931]